# mmu-miR-669h-3p

Organism: Mus musculus
Source: miRTarBase
Content: experimentally tested microRNA to target interactions; genes are those of the organism named

Weak evidence from HITS-CLIP, PMID 19536157 (3):
- Abca6 (ATP-binding cassette, sub-family A member 6)
- Cdk12 (cyclin dependent kinase 12)
- Ms4a4c (membrane-spanning 4-domains, subfamily A, member 4C)

Weak evidence from HITS-CLIP, PMID 21258322 (6):
Ikzf2, Nhsl2, Ccdc127, Golga7b, Csnk1e, Ubtf

Weak evidence from HITS-CLIP, PMID 23142080 (3):
- Slamf1 (signaling lymphocytic activation molecule family member 1)
- Tnrc6b (trinucleotide repeat containing 6b)
- Rnf6 (ring finger protein (C3H2C3 type) 6)

Weak evidence from HITS-CLIP, PMID 23597149 (2):
Gm5464, Slc25a16

Weak evidence from HITS-CLIP, PMID 25083871 (18):
- Hspa1b (heat shock protein family A (Hsp70) member 1B)
- Ccdc82 (coiled-coil domain containing 82)
- Ell2 (elongation factor for RNA polymerase II 2)
- Zfp46 (zinc finger protein 46)
- Tbc1d24 (TBC1 domain family, member 24)
- Lclat1 (lysocardiolipin acyltransferase 1)
- Fndc1 (fibronectin type III domain containing 1)
- Srgap3 (SLIT-ROBO Rho GTPase activating protein 3)
- Zfp74 (zinc finger protein 74)
- Dnm3 (dynamin 3)
- Iws1 (IWS1, SUPT6 interacting protein)
- Rsbn1 (rosbin, round spermatid basic protein 1)
- Ccdc169 (coiled-coil domain containing 169)
- N4bp2l2 (NEDD4 binding protein 2-like 2)
- Cysltr1 (cysteinyl leukotriene receptor 1)
- Xk (X-linked Kx blood group antigen, Kell and VPS13A binding protein)
- Wnt7a (WNT family member 7A)
- P4ha3 (procollagen-proline, 2-oxoglutarate 4-dioxygenase (proline 4-hydroxylase), alpha polypeptide III)
